Signaling pathway of interferon expression followed by near-infrared light exposure of the hTERT-MSC Optoferon line obtained and tested in work by Audoard et al
Practical Use of Immortalized Cells in Medicine: Current Advances and Future Perspectives. Nikita Voloshin, et al. Int J Mol Sci. 2023 Aug;24(16). PMC10454025, F4

Signaling pathway of interferon expression followed by near-infrared light exposure of the hTERT-MSC Optoferon line obtained and tested in work by Audoard et al. [130]
